An enzyme

[Reaction]
* a [methyl-Co(III) quaternary-amine-specific corrinoid protein] + tetrahydrofolate = N5-methyltetrahydrofolate + a [Co(I) quaternary-amine-specific corrinoid protein]

[Reactions in KEGG]
* 5-Methyltetrahydrofolate + Co(I) corrinoid protein + H+ <=> Methyl-Co(III) corrinoid protein + Tetrahydrofolate (R02289)

[Substrates]
* [methyl-Co(III) quaternary-amine-specific corrinoid protein]; tetrahydrofolate

[Products]
* N5-methyltetrahydrofolate; [Co(I) quaternary-amine-specific corrinoid protein]

[Pathways]
* One carbon pool by folate (map00670)
* Carbon fixation pathways in prokaryotes (map00720)

The enzyme described above: [methyl-Co(III) quaternary-amine-specific corrinoid protein]---tetrahydrofolate methyltransferase
EC 2.1.1.389
Class: Transferases > Transferring one-carbon groups > Methyltransferases
Systematic name: [methyl-Co(III) quaternary-amine-specific corrinoid protein]:tetrahydrofolate methyltransferase
Also called: mtqA (gene name) (ambiguous); [methyl-Co(III) MtqC corrinoid protein]---tetrahydrofolate methyltransferase

[Comment]
* The enzyme, characterized from the acetogenic gut bacterium Eubacterium limosum, participates in a pathway for the degradation of some quaternary amine compounds (L-proline betaine and L-carnitine). The enzyme catalyses the transfer of a methyl group bound to the cobalt cofactor of a dedicated corrinoid protein (bacterial MtqC) to tetrahydrofolate. The resulting 5-methyltetrahydrofolate is processed to acetyl-CoA via the Wood---Ljungdahl pathway.

[Orthologs]
* [methyl-Co(III) quaternary-amine-specific corrinoid protein]---tetrahydrofolate methyltransferase (mtqA, K26930)

[History]
* EC 2.1.1.389 created 2023

[References]
* Picking JW et al. MtpB, a member of the MttB superfamily from the human intestinal acetogen Eubacterium limosum, catalyzes proline betaine demethylation. J Biol Chem 294:13697-13707 (2019) PMID:31341018
* Kountz DJ et al. MtcB, a member of the MttB superfamily from the human gut acetogen Eubacterium limosum, is a cobalamin-dependent carnitine demethylase. J Biol Chem 295:11971-11981 (2020) PMID:32571881
